RPL36P5 (Homo sapiens): relations recorded in Comparative Toxicogenomics Database

RPL36P5 is affected by chloropicrin [PMID 26352163, 28476498].